lentinulin A biosynthetic gene cluster (FunBGCs FBGC00643)

Organism: Lentinula edodes Le(Bin) 0899 ss11
Core enzymes: RiPP PP

Genes, in cluster order
- C8R40DRAFT_1095846 (XP_046088475.1; 1416 aa, -): ABC transporter C8R40DRAFT_1095846
- C8R40DRAFT_1159784 (XP_046088476.1; 251 aa, +): isomerase C8R40DRAFT_1159784
- C8R40DRAFT_1168743 (XP_046088477.1; 484 aa, -): cytochrome P450 monooxygenase C8R40DRAFT_1168743
- LedMA (C8R40DRAFT_1040599; XP_046088478.1; 417 aa, -): methyltransferase/lentinulin proprotein LedMA
- C8R40DRAFT_1235998 (XP_046088479.1; 127 aa, -): hypothetical protein C8R40DRAFT_1235998
- C8R40DRAFT_1168746 (XP_046088480.1; 525 aa, +): cytochrome P450 monooxygenase C8R40DRAFT_1168746
- LedP (C8R40DRAFT_1040461; XP_046088481.1; 705 aa, -): prolyl oligopeptidase LedP

References: PMID 33574430, doi:10.1038/s41598-021-83106-2